Pathway figure: Sequence Comparison Suggests a Role for TTL in Allantoin Biosynthesis.(A) Alignment of TTL with Urad and Urah protein from zebrafish
Paper: Conserved Alternative Splicing of Arabidopsis Transthyretin-Like Determines Protein Localization and S-Allantoin Synthesis in Peroxisomes. Ilaria Lamberto, et al. Plant Cell. 2010 May;22(5):1564-1574. PMC2899872, Figure 1
Automatic matches of the figure's words to Homo sapiens gene names (unchecked): TTL, UOX, URAD

Caption: Sequence Comparison Suggests a Role for TTL in Allantoin Biosynthesis.(A) Alignment of TTL with Urad and Urah protein from zebrafish. Conserved positions are shaded according with the Espript () similarity criteria. The sequence motif corresponding to the PTS2 consensus is boxed. Secondary structure elements derived from the three-dimensional coordinates of the Urad domain from Arabidopsis () and the Urah domain from zebrafish () are drawn above the alignment.(B) Scheme of the enzymatic pathway for the formation of S-allantoin from uric acid.[See online article for color version of this figure.]
